# guanylate kinase
KEGG ortholog K00942
Symbol: gmk, GUK1
EC: 2.7.4.8

Reactions catalysed
  ATP + GMP <=> ADP + GDP (R00332)
  ATP + dGMP <=> ADP + dGDP (R02090)
  dZMP + ATP <=> dZDP + ADP (R12852)

Pathways
  Purine metabolism (map00230)
  Metabolic pathways (map01100)
  Nucleotide metabolism (map01232)

Modules
  Guanine ribonucleotide biosynthesis, IMP => GDP,GTP (M00050)

Diseases
  Mitochondrial DNA depletion syndrome (H00469)

Functional classification
  Enzymes > 2. Transferases > 2.7  Transferring phosphorus-containing groups > 2.7.4  Phosphotransferases with a phosphate group as acceptor > 2.7.4.8  guanylate kinase

Genes in model organisms
  Homo sapiens (human): GUK1
  Mus musculus (house mouse): Guk1
  Drosophila melanogaster (fruit fly): CG11811
  Caenorhabditis elegans (nematode): guk-1
  Saccharomyces cerevisiae (budding yeast): GUK1
  Arabidopsis thaliana (thale cress): GK-1, AT3G06200, AGK2
  Escherichia coli K-12 MG1655: gmk
  Bacillus subtilis subsp. subtilis 168: gmk
  Rattus norvegicus (rat): Guk1
  Danio rerio (zebrafish): guk1b, guk1a
  Schizosaccharomyces pombe (fission yeast): guk1
  Oryza sativa japonica (Japanese rice): mGmk, GK1
  Mycobacterium tuberculosis H37Rv: gmk
  Pseudomonas aeruginosa PAO1: gmk
  Synechocystis sp. PCC 6803: gmk

Cross-references
  COG: COG0194
  GO: 0004385

References
  Beck BJ et al. A mutation in the essential gene gmk (encoding guanlyate kinase) generates a requirement for adenine at low temperature in Salmonella enterica. J Bacteriol 185:6732-5 (2003) doi:10.1128/JB.185.22.6732-6735.2003
